One lipid class (a kind of Globoside), from SwissLipids.
SMILES: [C@H]([C@@H](*)O)(NC(=O)*)CO[C@@H]1O[C@@H]([C@@H](O[C@@H]2O[C@@H]([C@H](O[C@@H]3[C@@H]([C@@H](O[C@H]4[C@@H]([C@H]([C@@H](O)[C@H](O4)CO[C@H]5[C@@H]([C@H]([C@H](O[C@@H]6O[C@@H]([C@H](O)[C@@H]([C@H]6O)O)CO)[C@H](O5)CO)O[C@H]7O[C@@H]([C@H](O)[C@@H]([C@H]7O)O)C)NC(C)=O)O[C@@H]8O[C@@H]([C@H](O)[C@@H]([C@H]8O)O)CO)NC(C)=O)[C@H]([C@H](O3)CO)O)O)[C@@H]([C@H]2O)O)CO)[C@@H]([C@H]1O)O)CO

Together, these records describe Globoside Globo-Lex-9.